(7S,17S)-HHpDHA (cpd45937) in ModelSEED biochemistry

formula C22H31O5, charge -1, mass 375.484; SMILES CC/C=C\C[C@@H](/C=C/C=C\C/C=C\C=C\[C@@H](O)/C=C\CCCC(=O)[O-])OO; InChIKey VRJXHBLWNTXNRR-YZSZOWCOSA-M

Synonyms: (5Z,7S,8E,10Z,13Z,15Z,17S,19Z)-7-hydroxy-17-hydroperoxydocosahexaenoate

MetaCyc CPD-25502

Formed in:
- H2O + resolvin D5 => 2 GSH + (7S,17S)-HHpDHA (rxn58530)
- O2 + 7S-hydroxy-(4Z,8E,10Z,13Z,16Z,19Z)-docosahexaenoate => (7S,17S)-HHpDHA (rxn60665)